Pathway figure: JAK/STAT signaling pathway mapper
Paper: Ionic Liquid Transdermal Patches of Two Active Ingredients Based on Semi-Ionic Hydrogen Bonding for Rheumatoid Arthritis Treatment. Faxing Zhang, et al. Pharmaceutics. 2024 Apr;16(4). PMC11053956, F6
Candidate Homo sapiens genes, from OCR of the figure and alias matching: TNF, TRADD, FADD, CYLD, GLUL, FES, TLR4, USP21, TLR3, ZBP1, H2AX, LOX, OSM, MLKL, BID, NLRP3, IL33

Caption: JAK/STAT signaling pathway mapper. The arrows (⟶) represent the promoting effect, the tarrows represents the inhibiting effect, and the enriched genes were marked with red star symbols
